Protein: TBK1 (TANK binding kinase 1)
Species: Homo sapiens
Database: PhosphoSitePlus regulatory sites
Protein type: EC 2.7.11.1; KINASE; Kinase, protein; Protein kinase, Other; Protein kinase, Ser/Thr (non-receptor)
UniProt: Q9UHD2

Modified sites with a known effect (19):
- K30 ubiquitylation: VFRGRHKkTGDLFAI | domain Pkinase | function: ubiquitination; intracellular localization; phosphorylation; enzymatic activity, induced | process: transcription, induced; signaling pathway regulation | note: phosphorylation of TBK1 through SRC; ubquitination of one of these sites is required for S172 phosphorylation ; TBK1 trans-autophosphorylation phosphorylation at S172, enhances TBK1-induced phosphorylation of IRF3, regulation of downstream-signaling in innate immunity after RNA virus infection | PMID 23453972; 27538435; 37255478
- R54 methylation: RPVDVQMrEFEVLKK | function: enzymatic activity, induced | note: TBK1 aggregation, PRMT1  positively regulates antiviral immune responses, and promotes cellular innate antiviral signaling | PMID 34551290
- K69 ubiquitylation: LNHKNIVkLFAIEEE | domain Pkinase | function: molecular association, regulation; enzymatic activity, induced | process: transcription, induced; signaling pathway regulation | protein binding: IKKG (induced) | note: RIG-I-mediated antiviral defense and IFN-activation signaling | PMID 23028469
- R134 methylation: RENGIVHrDIKPGNI | function: enzymatic activity, induced | note: TBK1 aggregation, PRMT1  positively regulates antiviral immune responses, and promotes cellular innate antiviral signaling | PMID 34551290
- K154 ubiquitylation: EDGQSVYkLTDFGAA | domain Pkinase | function: molecular association, regulation; enzymatic activity, induced | process: transcription, induced; signaling pathway regulation | protein binding: IKKG (induced) | note: RIG-I-mediated antiviral defense and IFN-activation signaling | PMID 23028469
- S172 phosphorylation: EDDEQFVsLYGTEEY | domain Pkinase | function: molecular association, regulation; intracellular localization; phosphorylation; enzymatic activity, induced | process: carcinogenesis, induced; cell motility, induced; transcription, induced; transcription, altered; signaling pathway regulation; DNA repair, induced; autophagy, induced; cell growth, induced; transcription, inhibited | other binding: Other (induced) | PMID 11839743; 21145761; 22851696; 23453972; 26376340; 27125670; 27538435; 28049762; 31332347; 31792381; 32556086; 32796029; 33411856; 33883226; 33990776; 34226595; 34343500; 35406696; 35868534; 36111389; 36640307; 36928362
- Y179 phosphorylation: SLYGTEEyLHPDMYE | domain Pkinase | function: molecular association, regulation; phosphorylation | process: signaling pathway regulation | other binding: Other (induced) | note: induces  binding to P protein of RABV thus inhibiting the interferon induction pathways; phosphorylation at the priming site induces autophosphorylation at S172. Production of type 1 IFN induced. Phosphorylation and activation of IRF3 induced | PMID 28049762; 36640307
- R228 methylation: FRPFEGPrRNKEVMY | function: enzymatic activity, induced | note: TBK1 aggregation, PRMT1  positively regulates antiviral immune responses, and promotes cellular innate antiviral signaling | PMID 34551290
- K241 acetylation: MYKIITGkPSGAISG | domain Pkinase | function: molecular association, regulation; intracellular localization; enzymatic activity, inhibited | protein binding: IRF3 (induced) | note: recruitment of IRF3 to TBK1 | PMID 32772249
- Y354 phosphorylation: SSNQELIyEGRRLVL | domain TBK1_ULD | function: enzymatic activity, inhibited; protein conformation | note: suppress antiviral defenses | PMID 28618271
- K372 ubiquitylation: RLAQHFPkTTEENPI | domain TBK1_ULD | function: protein degradation | note: K48-linked polyubiquitination and degradation of TBK1 | PMID 32366851
- Y394 phosphorylation: LNTIGLIyEKISLPK | domain TBK1_ULD | function: enzymatic activity, inhibited; protein conformation | note: suppress antiviral defenses | PMID 28618271
- K401 ubiquitylation: YEKISLPkVHPRYDL | domain TBK1_CCD1 | function: ubiquitination; intracellular localization; phosphorylation; enzymatic activity, induced | process: transcription, induced; signaling pathway regulation | note: phosphorylation of TBK1 through SRC; ubquitination of one of these sites is required for S172 phosphorylation ; TBK1 trans-autophosphorylation phosphorylation at S172, enhances TBK1-induced phosphorylation of IRF3, regulation of downstream-signaling in innate immunity after RNA virus infection | PMID 23453972; 27538435; 37255478
- S527 phosphorylation: QDIDSRLsPGGSLAD | domain TBK1_CCD1 | function: protein degradation; ubiquitination | process: transcription, inhibited | protein binding: NALP4 (induced) | note: inhibited the TBK1-mediated activation of the ISRE and the IFN promoter | PMID 26407194
- Y591 phosphorylation: KFDKQKLyYHATKAM | domain TBK1_CCD1 | function: molecular association, regulation; enzymatic activity, induced | process: transcription, induced; signaling pathway regulation | protein binding: TBK1 (induced) | note: induces antiviral signaling | PMID 37989995
- K607 methylation: HFTDECVkKYEAFLN | function: activity, induced; molecular association, regulation | process: transcription, induced; signaling pathway regulation | protein binding: MAVS (induced); IRF3 (induced) | note: induces IRF3 activation and the interferon signaling pathway | PMID 37926288
- K670 ubiquitylation: FTASSGIkHTMTPIY | function: protein degradation | note: HNF1A-TBK1 axis | PMID 37397525
- K692 acetylation: EMTLGMKkLKEEMEG | function: molecular association, regulation | protein binding: TBK1 (disrupted) | note: dimerization- effect of K692A,D mutants | PMID 32772249
- S716 phosphorylation: HILERFGsLTMDGGL | function: phosphorylation; enzymatic activity, induced | process: carcinogenesis, altered; cell growth, induced; signaling pathway regulation | PMID 31792381
